# Spg33-Rtn1 complex

Organism: Mus musculus
Source: CORUM
Cell line: brain
Purification: affinity chromatography technologies
Reference: PMID 24668814

Protrudin is an integral membrane protein that regulates polarized vesicular trafficking in neurons. It possesses a hairpin domain and interacts with HSP-related proteins including myelin proteolipid protein 1 (SPG2), atlastin-1 (SPG3A), REEP1 (SPG31), REEP5 (similar to REEP1), Kif5A (SPG10), Kif5B, Kif5C, andreticulon 1, 3, and 4 (similar to reticulon 2, SPG12). Membrane topology analysis indicated that one of three hydrophobic segments of protrudin forms a hydrophobic hairpin domain similar to those of other SPG proteins. Protrudin was found to localize predominantly to the tubular endoplasmic reticulum (ER), and forced expression of protrudin promoted the formation and stabilization of the tubular ER network. Protrudin facilitates the interaction of Kif5 with Rab11, VAP family proteins, Surf4, and reticulon proteins, suggesting that it serves as an adaptor protein and that the protrudin-Kif5 complex contributes to the transport of these proteins in neurons.

Subunits (2):
- Rtn1 (reticulon 1): Reticulon-1
- Zfyve27 (zinc finger, FYVE domain containing 27): Protrudin

Synonyms: Zfyve27-Rtn1 complex; Protrudin-(Reticulon-1) complex
Functions: endoplasmic reticulum; endoplasmic reticulum tubular network assembly; endoplasmic reticulum tubular network maintenance; vesicle-mediated transport
Disease: The protrudin gene (ZFYVE27) is mutated in a subset of human individuals with hereditary spastic paraplegia (HSP), and protrudin is therefore also referred to as spastic paraplegia 33 (SPG33). It is suggested that protrudin contributes to the regulation of ER morphology and function, and that its deregulation by mutation is a causative defect in HSP.
